Reaction: H2O + Lichenin <-> 3-O-beta-Cellobiosyl-beta-D-glucoside (SABIO-RK)

Bacillus subtilis: licheninase (EC 3.2.1.73), bglS (P04957). Source: Preparation and Properties of a beta-d-Glucanase for the Specific Hydrolysis of beta-d-Glucans (PMID 16660080).
  H2O + Lichenin => 3-O-beta-Cellobiosyl-beta-D-glucoside; rate law Michaelis-Menten; pH 6.5, 28 °C; concentration(Lichenin) 0 to 20 mg/ml, Vmax 0.003861 s^-1, concentration(unknown compound) 0.0025 mg/ml, Km(Lichenin) 3.4 mg/ml